Dihydrolipoamide S-acetyltransferase (gene DLAT, UniProt Q86YI5, HMDBP07354, locus 11q23.1); also called SubName: Dihydrolipoyllysine-residue acetyltransferase component of pyruvate dehydrogenase complex mitochondrial, SubName: cDNA FLJ32737 fis, clone TESTI2001269, highly similar to Homo sapiens dihydrolipoamide S-acetyltransferase, mRNA

Organism: Homo sapiens
Type: enzyme
General function: Involved in acyltransferase activity
Domains: Biotin_lipoyl (PF00364), 2-oxoacid_dh (PF00198), E3_binding (PF02817)

Associated metabolites
Acetyl-CoA; Dihydrolipoamide; S-Acetyldihydrolipoamide; S-Acetyldihydrolipoamide-E

Gene Ontology
Component: pyruvate dehydrogenase complex; macromolecular complex; protein complex
Function: dihydrolipoyllysine-residue acetyltransferase activity; s-acetyltransferase activity; catalytic activity; protein binding; acetyltransferase activity; acyltransferase activity; transferase activity, transferring acyl groups other than amino-acyl groups; transferase activity, transferring acyl groups; transferase activity; binding
Process: pyruvate metabolic process; monocarboxylic acid metabolic process; carboxylic acid metabolic process; oxoacid metabolic process; organic acid metabolic process; cellular metabolic process; metabolic process

References
PMID 14702039, PMID 15489334